EC 1.1.1.194: coniferyl-alcohol dehydrogenase

Reaction catalysed:
- (E)-coniferol + NADP(+) = (E)-coniferaldehyde + NADPH + H(+)
Comments:
- Specific for coniferyl alcohol; does not act on cinnamyl alcohol, 4-coumaryl alcohol or sinapyl alcohol.
Class: Oxidoreductases (EC 1.-.-.-) > Acting on the CH-OH group of donors (EC 1.1.-.-) > With NAD(+) or NADP(+) as acceptor (EC 1.1.1.-)
Rhea reactions: (E)-coniferol + NADP(+) = (E)-coniferaldehyde + NADPH + H(+) (RHEA:22444)

Swiss-Prot proteins (1 in 1 organisms):
- Pseudomonas sp. (strain HR199 / DSM 7063): calA (P0DMP5)
